probable porin (PA4179); also called opdN

Organism: Pseudomonas aeruginosa PAO1
Location: Outer Membrane
General function: transport
Specific function: porin activity